Pathway figure: Novel Bioassay for the Discovery of Inhibitors of the 2-C-Methyl-D-erythritol 4-Phosphate (MEP) and Terpenoid Pathways Leading to Carotenoid Biosynthesis
Paper: Novel Bioassay for the Discovery of Inhibitors of the 2-C-Methyl-D-erythritol 4-Phosphate (MEP) and Terpenoid Pathways Leading to Carotenoid Biosynthesis. Natália Corniani, et al. PLoS One. 2014;9(7):e103704. PMC4117606, Figure 1
Text mining of the figure suggests these Homo sapiens genes: SLC25A1, WDTC1, OFCC1, C5, PLAC8, CNOT11, MATN1

Caption: The first committed step to the synthesis of carotenoids consists of the head to head condensation of 2 GGPP to form phytoene. The enzymes in bold letters denote enzyme targets that were tested in this study.
